Organism: Saccharomyces cerevisiae S288C
EC: 2.3.2.27
Location: Endosome membrane; Peripheral membrane protein. Vacuole membrane; Peripheral membrane protein
General function: Involved in phosphatidylinositol-3-phosphate binding
Specific function: Functions as an E3 ubiquitin-protein ligase. Binds phospholipid vesicles containing phosphatidylinositol 3-phosphate

Gene Ontology:
Function: ion binding; cation binding; metal ion binding; transition metal ion binding; zinc ion binding; protein binding; binding

References:
PMID 9169867, PMID 17322287, PMID 9702203, PMID 11526110, PMID 14562095, PMID 14562106

Protein: E3 ubiquitin-protein ligase PIB1 (PIB1, YDR313C, UniProt Q06651); also called Phosphatidylinositol-3-phosphate-binding protein 1